Left side:
- C-terminal L-cysteinyl-[HypE protein]: GENERIC:14392; reactive part C-terminal L-cysteinyl residue (CHEBI:76913)
- carbamoyl adenylate [carbamoyl adenylate(1−)]: CHEBI:73674; formula C11H14N6O8P, charge -1; SMILES NC(=O)OP(=O)([O-])OC[C@H]1O[C@@H](n2cnc3c(N)ncnc32)[C@H](O)[C@@H]1O
Right side:
- C-terminal S-carboxamide-L-cysteinyl-[HypE protein]: GENERIC:14247; reactive part C-terminal S-carboxamide-L-cysteinyl residue (CHEBI:139126)
- AMP [adenosine 5'-monophosphate(2−)]: CHEBI:456215; formula C10H12N5O7P, charge -2; SMILES Nc1ncnc2c1ncn2[C@@H]1O[C@H](COP(=O)([O-])[O-])[C@@H](O)[C@H]1O
- H(+) [hydron]: CHEBI:15378; formula H, charge 1; SMILES [H+]
Reaction SMILES (left to right): *N[C@@H](CS)C(=O)[O-].NC(=O)OP(=O)([O-])OC[C@H]1O[C@@H](N2C=NC3=C2N=CN=C3N)[C@H](O)[C@@H]1O>>*N[C@@H](CSC(N)=O)C(=O)[O-].NC1=NC=NC2=C1N=CN2[C@@H]1O[C@H](COP(=O)([O-])[O-])[C@@H](O)[C@H]1O.[H+]
Status: approved, chemically balanced.

Literature: PMID:12586941

These participants make up RHEA:55640: C-terminal L-cysteinyl-[HypE protein] + carbamoyl adenylate = C-terminal S-carboxamide-L-cysteinyl-[HypE protein] + AMP + H(+)
Cross-references: EcoCyc RXN-15915; MetaCyc RXN-15915
Comment: RHEA:55640 part of RHEA:55636
